Organism: Mus musculus
Source: TRRUST v2
Content: regulatory links found by sentence-based text mining and checked by hand

Activated targets (10):
- Fn1 (fibronectin 1): PMID 15578569
- Cdx2 (caudal type homeobox 2): PMID 18655789
- Id3 (inhibitor of DNA binding 3): PMID 20947825
- Cops5 (COP9 signalosome subunit 5): PMID 18593980
- Acta2 (actin alpha 2, smooth muscle, aorta): PMID 12663487
- Plaur (plasminogen activator, urokinase receptor): PMID 14990988
- Notum (notum palmitoleoyl-protein carboxylesterase): PMID 18429952
- Ptgs2 (prostaglandin-endoperoxide synthase 2): PMID 14552705
- Edn1 (endothelin 1): PMID 16291872
- Cd44 (CD44 antigen): PMID 10027409

Repressed targets (2):
- Cdh1 (cadherin 1): PMID 19295128
- Mitf (melanogenesis associated transcription factor): PMID 11382753

Targets reported both ways (1):
- Sstr2 (somatostatin receptor 2): PMID 10207097

Targets, direction not stated (6):
- Fgf18 (fibroblast growth factor 18): PMID 17158875
- Hmga1 (high mobility group AT-hook 1): PMID 22961697
- Hnf1a (HNF1 homeobox A): PMID 10489374
- Id2 (inhibitor of DNA binding 2): PMID 7589553
- Myc (Myc proto-oncogene, bHLH transcription factor): PMID 15576399, 19561604
- Smc3 (structural maintenance of chromosomes 3): PMID 12651860

Transcription factor: Tcf4 (transcription factor 4)
